Curated chemical-gene interactions, Comparative Toxicogenomics Database
Organism: Homo sapiens

The compound metabolite results in decreased expression of mRNA:
- BCL2, BCL2L1 (PMID 23339777)

The compound metabolite results in increased expression of mRNA:
- BAX (PMID 23339777)

Compound: camalexin (MeSH C102405)
